Pathway figure: A diagram of the canonical Notch signaling pathway
Paper: Novel insights into the differential functions of Notch ligands in vascular formation. Tsutomu Kume. J Angiogenes Res. 2009;1:8-8. PMC2794854, F1
Candidate Homo sapiens genes, from OCR of the figure and alias matching: NOTCH3, NOTCH4, CSHL1, NOTCH2, NOTCH1

Caption: A diagram of the canonical Notch signaling pathway. This schematic shows a simplified overview of the main components of Notch signaling. Upon Notch ligand binding, a two-step proteolysis cleavage process (small arrows) within the juxtamembrane region and transmembrane domain of the Notch receptor is catalyzed by a member of the disintegrin and metalloproteases (ADAMS) family and the γ-secretase containing complex, respectively, then the Notch intracellular domain (NICD) is released from the membrane and translocates to the nucleus, where it forms a transcriptional activation complex with CSL and coactivators (CoA), thereby inducing the transcription of target genes.
